# ESR1 (estrogen receptor 1) (part 2 of 2)

Organism: Homo sapiens
Source: CollecTRI
Content: signed transcription factor to target gene interactions collected from curated and text-mined resources

Targets with no sign in the literature, counted as activated by default, continued:
- AGL (amylo-alpha-1,6-glucosidase and 4-alpha-glucanotransferase): HTRI; PMID 20034404
- PIAS3: ExTRI; PMID 22174013
- MECP2: ExTRI; PMID 21281495
- GLB1: ExTRI; PMID 19763504
- IGFBP3: ExTRI; PMID 23810988
- CARM1: ExTRI; PMID 11010967, 17640894, 21282336
- ADCYAP1 (adenylate cyclase activating polypeptide 1): HTRI; PMID 20034404
- ABCB1: ExTRI; PMID 12174911
- CLIP1: ExTRI; PMID 16574066
- AMY2A: ExTRI; PMID 16738884
- GAS6: ExTRI; PMID 17174935
- NFYA: ExTRI; PMID 16514628
- SKIL: ExTRI; PMID 22227247
- HBB: ExTRI; PMID 14695898, 18252963
- ITPA: HTRI; PMID 20034404
- KRT14: ExTRI; PMID 19435901, 20188517, 20578288, 23870655
- CD86: DoRothEA-A, HTRI; PMID 20034404
- TBXA2R: ExTRI; PMID 17660955
- ABCC3: ExTRI, GEREDB; PMID 15456840, 23747343
- SLC5A5: ExTRI, GEREDB; PMID 16730657
- BMPR2: ExTRI; PMID 22348410
- BRCA2: ExTRI, NTNU curated; PMID 18765668
- MB: DoRothEA-A, HTRI; PMID 20034404
- CASP8AP2: ExTRI; PMID 15698540
- BAX (BCL2 associated X, apoptosis regulator): ExTRI; PMID 25250112
- PBX1: DoRothEA-A, HTRI; PMID 18414489, 19376833
- PTPN6: ExTRI; PMID 12657462
- BRF1: ExTRI; PMID 23054611
- MED1: ExTRI; PMID 22964581
- HPGDS (hematopoietic prostaglandin D synthase): ExTRI; PMID 1587835
- FOXC1: DoRothEA-A, IntAct; PMID 18414489, 25303530
- IFNG: GEREDB; PMID 16237062, 18200028
- ACE2: GEREDB; PMID 18192335
- RPS6KB1: ExTRI; PMID 21292829, 22286763
- AGO2 (argonaute RISC catalytic component 2): ExTRI; PMID 18787018
- ME3: ExTRI; PMID 24632205
- RBL2: ExTRI; PMID 12789259
- CCND2: ExTRI; PMID 11060032, 21610700
- hsa-miR-375-3p: ExTRI; PMID 20978187
- BCL2L1: ExTRI; PMID 11713584
- FCGR2A: ExTRI; PMID 17923257
- SLC2A4: ExTRI, GEREDB; PMID 16423895, 19366879, 23167795
- RETN: ExTRI; PMID 16740979
- CA12: ExTRI; PMID 18451179
- PLIN1: ExTRI; PMID 18243128
- TAT: ExTRI; PMID 19886840
- EPHX1: GEREDB; PMID 20383792
- SLCO1B1 (solute carrier organic anion transporter family member 1B1): GEREDB; PMID 15456840
- TDO2: IntAct; PMID 25453901
- CAD: DoRothEA-A, ExTRI, HTRI; PMID 12746293, 16675542
- CDKN2B: ExTRI; PMID 23062266
- IL37: ExTRI; PMID 24449583
- DBH: ExTRI; PMID 21062376
- PRMT1: ExTRI; PMID 16861234
- AKT2: ExTRI; PMID 19933843
- TEX11: ExTRI; PMID 22383461
- ADIPOQ: ExTRI; PMID 20484463
- NFIB: DoRothEA-A, IntAct; PMID 18414489, 26153859
- WNT5A: HTRI; PMID 20034404
- APAF1: ExTRI; PMID 20920219
- TRPV6 (transient receptor potential cation channel subfamily V member 6): GEREDB; PMID 17374692
- LTBP1: ExTRI; PMID 16171970
- SPATA2: DoRothEA-A, HTRI; PMID 20034404
- FBLN1: ExTRI, GEREDB; PMID 11850827, 15528301
- PENK: ExTRI; PMID 8901625
- PADI4: ExTRI; PMID 17456793
- G6PC1: ExTRI; PMID 12373635
- SAP30: ExTRI; PMID 9702189
- MAPK12: ExTRI; PMID 16885352, 22399296
- VIM (vimentin): ExTRI; PMID 23031797
- GJD2 (gap junction protein delta 2): ExTRI; PMID 16262660
- RUNX2: TRRUST; PMID 11604227
- TIMM17A: ExTRI; PMID 8982077
- KISS1: ExTRI; PMID 17656465, 20534720, 22505735, 24914937
- POFUT1: DoRothEA-A, HTRI; PMID 20034404
- PTTG1IP: ExTRI; PMID 20406982
- SEC61B: DoRothEA-A, HTRI; PMID 20034404
- CYP3A4: ExTRI; PMID 15358113, 15499176, 18299335
- CCNG2: ExTRI, HTRI; PMID 16608856, 22596188
- NOTCH4: ExTRI; PMID 23917222
- CLASRP: HTRI; PMID 20034404
- CDK4: TRRUST; PMID 22179484
- FOSB: ExTRI, NTNU curated; PMID 19574399
- TRPS1: ExTRI; PMID 23031797
- ARHGDIA: ExTRI; PMID 11060289, 21447808
- PELP1: ExTRI, TRRUST; PMID 15087130, 19605405
- KAT2B (lysine acetyltransferase 2B): ExTRI; PMID 18089809
- XCL2: HTRI; PMID 20034404
- JUP: ExTRI; PMID 17575143
- CCN5: DoRothEA-A, ExTRI; PMID 12659671, 15798095, 18414489, 22765757
- ITGA2: DoRothEA-A; PMID 18414489
- AREG (amphiregulin): ExTRI, GEREDB, NTNU curated; PMID 16261397, 17486082, 23864650
- MMP1: ExTRI; PMID 18508261
- NONO: ExTRI; PMID 11710964
- NCOR1: ExTRI; PMID 12730327, 16141343, 9702189
- VCP: ExTRI; PMID 24129571
- HOXC10: ExTRI; PMID 22143955
- GALNS: ExTRI, NTNU curated; PMID 21180879
- GSN (gelsolin): DoRothEA-A, HTRI; PMID 20034404
- ITPRID2: HTRI; PMID 20034404
- RORA: ExTRI; PMID 24119295
- MAPK1: ExTRI; PMID 22430216, 23250869
- EIF5B: ExTRI, NTNU curated; PMID 21180879
- NOTCH2NLA: HTRI; PMID 19376833
- MED25: ExTRI; PMID 24960263
- ACHE: ExTRI; PMID 7630631
- HPSE: ExTRI; PMID 14695198, 17634531
- RAD21: ExTRI; PMID 23145106
- SHBG: GEREDB; PMID 18464022
- POMC: ExTRI; PMID 21211522
- AHR: ExTRI, TRRUST; PMID 10620335, 15247325, 17511620
- BARD1: HTRI; PMID 17275994
- PWP1: HTRI; PMID 20034404
- TLE1: ExTRI; PMID 21536917
- UBE2D2: ExTRI; PMID 16055746
- NR3C1: ExTRI, NTNU curated; PMID 12897156
- MAOB: ExTRI; PMID 16484337
- FOSL1: DoRothEA-A, ExTRI, HTRI, NTNU curated; PMID 20034404, 22514284
- SLC34A2 (solute carrier family 34 member 2): ExTRI; PMID 19898264
- RYK: ExTRI; PMID 20889718
- MSX2: ExTRI, NTNU curated; PMID 17875939
- LITAF: ExTRI; PMID 7862148
- FCGR3A: GEREDB; PMID 17923257
- TXN: ExTRI; PMID 9321654
- CFLAR: ExTRI; PMID 15367674
- SKP2: ExTRI; PMID 22431515
- S1PR1: ExTRI; PMID 15940264
- RLN2: ExTRI; PMID 19416221
- HOXC6: ExTRI, NTNU curated; PMID 21683083
- TSPYL5: ExTRI; PMID 23518928
- LIPC (lipase C, hepatic type): ExTRI; PMID 11893774
- CYP1B1: DoRothEA-A, ExTRI, TRRUST; PMID 15126349, 16010691, 17511620, 18414489, 22761658
- CCN1 (cellular communication network factor 1): ExTRI, GEREDB, NTNU curated; PMID 11356703, 11840342
- TFAP2A: ExTRI; PMID 19458056
- STAT5A: ExTRI; PMID 11682624
- TNFRSF13C: ExTRI; PMID 11477579
- RET: ExTRI, TRRUST; PMID 21737465, 21947652, 22878616
- GSTP1: ExTRI; PMID 1587835, 16010691, 16407263, 9390189, 9540834
- APRT: HTRI; PMID 20034404
- CEACAM3: DoRothEA-A, HTRI; PMID 20034404
- ZNF398: ExTRI; PMID 11779858
- NRIP1: ExTRI; PMID 10379892, 16391242, 20200160, 22071320
- HSP90B1: ExTRI; PMID 16511840, 23038705
- CCNE1: GEREDB; PMID 16326831, 18310301
- YEATS4 (YEATS domain containing 4): ExTRI; PMID 15356292
- CEBPB: DoRothEA-A, TRRUST; PMID 18414489, 19652226
- BMP6: ExTRI; PMID 15040833, 16232348, 17574840
- RHOA: ExTRI; PMID 11060289
- LCN2: ExTRI; PMID 21741997
- DDX17: ExTRI; PMID 19718048
- PRKCD: ExTRI; PMID 22430216
- MAP2K2: ExTRI; PMID 24020373
- ABCC2: GEREDB; PMID 15456840
- LCP1: ExTRI; PMID 16281503
- GZMB: ExTRI; PMID 22753943
- KRT9: ExTRI; PMID 22457607
- SERINC1: ExTRI; PMID 21180879
- GRIA2: ExTRI; PMID 16262660
- PC: ExTRI; PMID 17511620
- SLC22A5: ExTRI; PMID 22212555
- MAPK8: ExTRI; PMID 10037172
- MTO1: ExTRI, NTNU curated; PMID 24160266
- AGO3: ExTRI; PMID 18787018
- FSHB: ExTRI, NTNU curated; PMID 8754772
- AGTR2: GEREDB; PMID 18192335
- BMI1: ExTRI; PMID 16582100, 24559156
- KAT2A: ExTRI; PMID 18089809
- CDH17: ExTRI; PMID 20385540
- SPI1: ExTRI; PMID 12949251
- FBLN2: DoRothEA-A, HTRI; PMID 20034404
- SPARC: DoRothEA-A, HTRI; PMID 20034404
- MDM2 (MDM2 proto-oncogene): ExTRI, TRRUST; PMID 12750288, 12897156, 17166846, 19578757, 21169420, 22787161, 8324731
- CYP2B6: ExTRI; PMID 20079471, 22484313
- NEUROG2: ExTRI; PMID 22688703
- FAS: ExTRI, NTNU curated; PMID 22888145
- MAP3K14: ExTRI; PMID 9540834
- TRIM63: ExTRI; PMID 23626011
- TKT: ExTRI; PMID 2119495, 9393952, 9731704
- UGT1A1: ExTRI; PMID 10854430, 12114525, 23714156, 9773976
- GRIK1: HTRI; PMID 20034404
- BCL9: DoRothEA-A, HTRI; PMID 19376833
- HSP90AA1: ExTRI; PMID 16483936
- MTA3: ExTRI, TRRUST; PMID 15169784
- NELFB: ExTRI; PMID 15342491
- GNB1: ExTRI; PMID 19170076
- TRAPPC2L: ExTRI; PMID 21180879
- RLIM: ExTRI; PMID 19117995
- PTGFR (prostaglandin F receptor): ExTRI; PMID 8885246
- ALDH18A1: ExTRI; PMID 19749156
- CYP2A6 (cytochrome P450 family 2 subfamily A member 6): ExTRI; PMID 17646279
- HSP90B2P: ExTRI; PMID 12927369
- CXCL1 (C-X-C motif chemokine ligand 1): GEREDB; PMID 18468914
- CAPN2: DoRothEA-A, HTRI; PMID 19376833
- ACSBG1: ExTRI; PMID 12782587
- MMP26: ExTRI, GEREDB; PMID 15350356, 16510592, 23754174
- CRYAB: ExTRI; PMID 10207098
- PI3: ExTRI; PMID 18637482
- STS: ExTRI, NTNU curated; PMID 17596930, 24914937
- TRH: DoRothEA-A, HTRI; PMID 20034404
- HSD11B2: ExTRI, NTNU curated; PMID 9931459
- ABCB11: GEREDB; PMID 15456840
- ITPR1: ExTRI; PMID 19515975, 23884412
- FGF8: ExTRI; PMID 21664418
- MFGE8: ExTRI; PMID 21127199
- TG: ExTRI; PMID 9396634
- ATAD3B: ExTRI; PMID 23818839
- GAL: ExTRI; PMID 9348190
- MT-ATP6: ExTRI; PMID 16675543
- IGKV2D-24: ExTRI; PMID 11893774
- GSG1: IntAct; PMID 26153859
- RAC1: ExTRI; PMID 11060289, 21118977
- CCN2: ExTRI; PMID 21629692
- LMO4: ExTRI; PMID 16288053
- AQP1: ExTRI; PMID 24049078
- STX18: ExTRI; PMID 18722709
- SERPINB9: DoRothEA-A, ExTRI, HTRI, TRRUST; PMID 11682627, 14617632
- COMT: ExTRI; PMID 10385681
- GCH1: GEREDB; PMID 17082313
- ALK: ExTRI; PMID 21976498
- BAK1: ExTRI; PMID 9500190
- EDN3: DoRothEA-A, HTRI; PMID 20034404
- YWHAQ: TRRUST; PMID 22329840
- POLR2F: ExTRI; PMID 18406438
- MMP9: ExTRI; PMID 10935492, 12878732
- ABL1: ExTRI; PMID 20101225
- C3: ExTRI, NTNU curated; PMID 10418989, 17478088, 8961270
- MGARP: ExTRI; PMID 23209644
- EDNRA: ExTRI; PMID 19749156, 20211987
- MYH11: ExTRI; PMID 12496475
- EGLN2: ExTRI; PMID 11850811
- LTF: ExTRI; PMID 10738912, 10779508, 15525592, 16861234, 8441416, 8873065
- ELP1: ExTRI; PMID 9016793
- PRMT2: ExTRI; PMID 22093364
- CISH: ExTRI; PMID 9520467
- GHRHR: ExTRI, NTNU curated; PMID 8625613
- PIAS1: ExTRI; PMID 22283414
- COL2A1: GEREDB; PMID 20346402
- THRA: ExTRI; PMID 11578528
- ADORA1: DoRothEA-A, ExTRI, HTRI; PMID 18414489, 19376833, 19935720
- IL1B: ExTRI; PMID 9744517
- F5: GEREDB; PMID 15296482
- CREBZF: ExTRI; PMID 15171726
- CA2: ExTRI; PMID 8647884
- HEXIM1: ExTRI; PMID 18757415, 21423213
- OTUB1 (OTU deubiquitinase, ubiquitin aldehyde binding 1): ExTRI; PMID 19383985
- RNF115: ExTRI; PMID 22850893
- HRAS: ExTRI; PMID 10521493
- RAB31 (RAB31, member RAS oncogene family): ExTRI; PMID 22792175
- ECM1: HTRI; PMID 20034404
- FCER1G: ExTRI; PMID 9686563
- PTPRG (protein tyrosine phosphatase receptor type G): DoRothEA-A; PMID 18414489
- SUMO1: ExTRI, GEREDB; PMID 15961505, 18404132, 24119295
- PTH: ExTRI; PMID 8869594
- TPH2: ExTRI; PMID 24033289
- MME: ExTRI; PMID 19897485
- PRKCA: ExTRI; PMID 23917222
- H2AZ1: ExTRI; PMID 19515975, 20023423, 23108396
- ANKRD30A: GEREDB; PMID 18041742
- ACP3: GEREDB; PMID 11280747
- NR1H3 (nuclear receptor subfamily 1 group H member 3): ExTRI; PMID 24277692
- CLCA1: ExTRI; PMID 16731779
- NPAS4: ExTRI; PMID 23656887
- MICB: TRRUST; PMID 23527639
- PTS: ExTRI; PMID 21932429
- CCL11: HTRI; PMID 20034404
- GPS2: ExTRI; PMID 19858209
- PTRH2: ExTRI; PMID 20197408
- PRUNE1: HTRI; PMID 19376833
- U2AF1: ExTRI; PMID 12136111
- TF: HTRI; PMID 12459033
- PRKG1: ExTRI; PMID 23274518
- AGO1: ExTRI; PMID 18787018
- PRKN: ExTRI; PMID 16055742
- BCAS3: ExTRI, GEREDB; PMID 16617102, 17505058
- MUC1: ExTRI; PMID 17083744, 21862684, 9806351
- CALCA: ExTRI; PMID 8751579
- SNCA: ExTRI; PMID 16511840
- ESR2: ExTRI; PMID 11014241, 11566442, 11781824, 14754635, 15207704, 15833885, 18593897, 20193744, 21712365, 21763263, 22820289, 23885094
- CDKN2C: ExTRI; PMID 17024155
- TNIP1: IntAct; PMID 25303530
- ITGB3BP (integrin subunit beta 3 binding protein): ExTRI; PMID 15254226
- GAST: ExTRI; PMID 9520467
- KRT15: ExTRI; PMID 23518503
- MIR140: ExTRI; PMID 23060440
- PPM1D: ExTRI; PMID 16352595, 19435816
- AKT1: ExTRI; PMID 11029009, 15496458, 15569929, 18450422, 20664923
- WBP2: ExTRI; PMID 23233354
- NEK6: DoRothEA-A, HTRI; PMID 20034404
- IL4 (interleukin 4): ExTRI; PMID 11536160
- PCK1: ExTRI; PMID 11060289
- ATP7A: ExTRI; PMID 22669742
- THOP1: ExTRI; PMID 20385540
- PRKACA: ExTRI; PMID 10949931, 11457657, 17068199
- IL2: ExTRI; PMID 11917142
- CASP12: ExTRI; PMID 19447924
- SNURF: ExTRI; PMID 11696545
- TSC2: ExTRI; PMID 18056446
- SIK2: ExTRI; PMID 24129571
- BGLAP: ExTRI; PMID 16705189
- ACKR3: ExTRI; PMID 23352615
- ICAM1: ExTRI; PMID 18528430
- SIAH2: ExTRI; PMID 16141343
- SRC: ExTRI; PMID 20160136, 20460377, 22865929
- LPL: ExTRI; PMID 10753956
- SALL1: ExTRI; PMID 20127799
- ITGB7: HTRI; PMID 20034404
- IGFBP1: ExTRI; PMID 9014838
- KCNMB1: ExTRI; PMID 24914190
- ODC1 (ornithine decarboxylase 1): ExTRI; PMID 22976807, 8101634, 8297793
- MYB: DoRothEA-A; PMID 18414489
- PSMB8: ExTRI; PMID 23024775
- INSR: ExTRI; PMID 16087727, 17170218, 22430216
- TRIM21: ExTRI, NTNU curated; PMID 24449583
- ODF2: HTRI; PMID 20034404
- SLC10A4: ExTRI; PMID 12782587
- PTGS1: GEREDB; PMID 15705965
- STIM1: ExTRI; PMID 16679312
- RELN: ExTRI; PMID 24344333
- SERPINB5: ExTRI, GEREDB; PMID 15145521
- FKBPL: ExTRI; PMID 23912458
- NBPF4: DoRothEA-A, HTRI; PMID 19376833
- TNFRSF11B: GEREDB; PMID 11356664
- PIK3R1: ExTRI; PMID 18790053
- ABCB10: HTRI; PMID 20034404
- BPIFA4P: ExTRI; PMID 9738013
- UCN: ExTRI; PMID 16672665
- SULT2A1: ExTRI; PMID 24492894
- CLDN4: DoRothEA-A, HTRI; PMID 20034404
- HMGN1: ExTRI; PMID 17938209, 8700510
- HLA-DQB1: ExTRI; PMID 11682624
- NCOA3: ExTRI; PMID 15289619, 19423651
- CCT6B (chaperonin containing TCP1 subunit 6B): DoRothEA-A, HTRI; PMID 20034404
- CYP19A1: ExTRI, SIGNOR, TRRUST; PMID 11973645, 12839940, 16885386, 19250199, 19282383, 19462000, 19605792, 20351196
- GSTK1: ExTRI; PMID 1587835
- STC2: ExTRI, NTNU curated; PMID 17486082
- IL1A: ExTRI; PMID 17312152
- NBPF15: DoRothEA-A, HTRI; PMID 19376833
- AFMID: IntAct; PMID 25453901
- MGP: ExTRI, NTNU curated; PMID 8319825
- PSMD4: ExTRI; PMID 11696545, 12648521, 18457947, 23580568, 9253789
- TYMS: DoRothEA-A, HTRI, TRRUST; PMID 10875244
- THBS2: ExTRI; PMID 24374826
- POR: DoRothEA-A, HTRI; PMID 21393444
- SMARCA4: ExTRI; PMID 11003650
- DBI: ExTRI; PMID 9122238, 9738013
- TIMMDC1: HTRI; PMID 20034404
- AIP: ExTRI; PMID 21984905
- CAV2: DoRothEA-A, GEREDB; PMID 12138116, 12711000, 18414489
- AR: ExTRI, SIGNOR, TRRUST; PMID 11000528, 22391641, 8299561
- TDG: ExTRI; PMID 12874288
- TAP2: ExTRI; PMID 23024775
- SRA1: ExTRI; PMID 20160136
- MTA2: ExTRI; PMID 16645043
- KRAS: ExTRI; PMID 24172884
- ITK: ExTRI; PMID 22101269
- MRPL41: ExTRI; PMID 24160266
- WIF1: ExTRI; PMID 21515334
- IMP3: ExTRI; PMID 22266872
- IBSP: ExTRI; PMID 24495337
- LAMA1: ExTRI; PMID 14734499
- TNFRSF11A: ExTRI; PMID 10446910, 12697671, 24507928
- HOXC13: ExTRI, NTNU curated; PMID 19922474
- ZMYND8: DoRothEA-A, IntAct; PMID 18414489, 26153859
- GCLC: ExTRI; PMID 16549430, 23133636
- EHMT2: ExTRI; PMID 21984853
- MEMO1: ExTRI; PMID 21375733
- EPHB4: ExTRI; PMID 23725356
- CD44: ExTRI; PMID 11410592, 12943729, 19546240, 22174013
- PTCRA: ExTRI; PMID 10938099, 11459795, 12149645
- FASLG: ExTRI; PMID 22888145
- RHO: ExTRI; PMID 21447808
- HOXA10: DoRothEA-A, HTRI; PMID 17311863
- APOA1: ExTRI; PMID 11013347, 17532863, 18005483, 23293065, 9535920
- CDH3: ExTRI; PMID 20385540
- MPPED2: ExTRI; PMID 8869594
- RGN (regucalcin): ExTRI; PMID 12136111
- NHERF2: ExTRI; PMID 24771346
- FHL2: ExTRI, NTNU curated; PMID 22902638
- PTGES: ExTRI; PMID 18703630
- SCARB1: ExTRI; PMID 21820658, 23192982
- PKIB (cAMP-dependent protein kinase inhibitor beta): ExTRI, NTNU curated; PMID 21180879
- BSG: GEREDB; PMID 20388736
- SYP: ExTRI; PMID 16262660
- CCL7: HTRI; PMID 20034404
- TFPI2: ExTRI; PMID 11331294
- HOXA1: HTRI; PMID 20034404
- TFAP2C: DoRothEA-A, HTRI; PMID 14565844, 18414489, 20034404
- CBFB: ExTRI; PMID 12496475
- OPN1LW: ExTRI; PMID 15713531
- HMGB1: ExTRI; PMID 17922863
- EGF: ExTRI; PMID 10894157, 15075211, 19423651, 20889718, 8770893
- SMURF2: ExTRI; PMID 24485087
- GAD2: ExTRI; PMID 19587286
- MAP2K5: ExTRI; PMID 23950888
- GAPDH: ExTRI; PMID 17553795
- FGFR3: ExTRI; PMID 17515612
- ST8SIA1: ExTRI; PMID 23626833
- SP1: ExTRI, TRRUST; PMID 15084343, 15691879, 19652226
- AGO4 (argonaute RISC component 4): ExTRI; PMID 18787018
- GRB14: ExTRI; PMID 15372466
- EPHA1: ExTRI; PMID 23725356
- CCAR2: ExTRI; PMID 17473282, 20074560, 21596782
- PHB1: ExTRI; PMID 17932104
- ANP32A: ExTRI; PMID 15308690
- IGF1: ExTRI; PMID 10750020, 11457856, 11566442, 17166846, 19920132, 20372799, 22739988, 24914937, 8206951, 9014838
- EPHB2: ExTRI; PMID 17685427, 20484412
- BIRC3: ExTRI; PMID 22083956
- NOTCH2: DoRothEA-A, HTRI; PMID 19376833
- APP: ExTRI; PMID 16675543
- PRDX3: ExTRI; PMID 12011429
- AATF: ExTRI; PMID 23801113
- NSMF (NMDA receptor synaptonuclear signaling and neuronal migration factor): ExTRI; PMID 15342491
- CHAT: TRRUST; PMID 10037443
- GPER1: ExTRI; PMID 18566133, 20086172, 20197310, 20211987, 21813366, 22430216, 23274518
- GRIN2D: ExTRI; PMID 12372009
- CDKN2A: ExTRI; PMID 10851069, 24559156
- JAK2: TRRUST; PMID 19876927
- MMP3: ExTRI; PMID 22927007, 24374826
- GTF2B: ExTRI; PMID 16651265, 9841876
- SLC1A2 (solute carrier family 1 member 2): ExTRI; PMID 22488924
- WT1: ExTRI; PMID 16087727, 18708366
- FHL1: ExTRI; PMID 19840196
- FLII: ExTRI; PMID 19720835, 24632205
- HADHB (hydroxyacyl-CoA dehydrogenase trifunctional multienzyme complex subunit beta): ExTRI; PMID 22375075
- ADA: ExTRI; PMID 11357058
- KLK3: ExTRI; PMID 18092350
- GNRH1: ExTRI; PMID 24914937
- LGALS8: DoRothEA-A, HTRI; PMID 20034404
- NID2: DoRothEA-A, HTRI; PMID 20034404
- TRIM16: DoRothEA-A, HTRI; PMID 20034404
- SGCB: HTRI; PMID 20034404
- CTLA4: ExTRI; PMID 9731700
- AVP: ExTRI, TRRUST; PMID 11089536
- TLR9: ExTRI; PMID 19724876
- SLC2A2: ExTRI; PMID 20354156
- RARB: GEREDB; PMID 12943740
- HES1 (hes family bHLH transcription factor 1): ExTRI; PMID 19039095
- NFKB1: ExTRI; PMID 23626833
- ARID5B (AT-rich interaction domain 5B): DoRothEA-A, HTRI; PMID 20034404
- ATP2A2 (ATPase sarcoplasmic/endoplasmic reticulum Ca2+ transporting 2): ExTRI; PMID 11595740
- CDC42 (cell division cycle 42): ExTRI; PMID 11060289
- CALM1: ExTRI; PMID 16635015, 9837972
- DLC1 (DLC1 Rho GTPase activating protein): ExTRI; PMID 15891768
- NBPF1: DoRothEA-A, HTRI, IntAct; PMID 19376833, 26153859
- KRT5: ExTRI; PMID 23184698
- IGFBP4: DoRothEA-A; PMID 18414489
- PTPRO: ExTRI; PMID 19095770
- SAFB: ExTRI; PMID 16945332
